# 4-Methoxy-2,2'-bipyrrole-5-carbaldehyde + 2-Undecylpyrrole + ATP <=> Undecylprodigiosin + ADP + Orthophosphate
KEGG reaction R11673

[Equation]
4-Methoxy-2,2'-bipyrrole-5-carbaldehyde + 2-Undecylpyrrole + ATP <=> Undecylprodigiosin + ADP + Orthophosphate

[Compounds]
  ATP (C00002, C10H16N5O13P3)
  ADP (C00008, C10H15N5O10P2)
  Orthophosphate (C00009, H3PO4)
  Undecylprodigiosin (C12023, C25H35N3O)
  4-Methoxy-2,2'-bipyrrole-5-carbaldehyde (C21570, C10H10N2O2)
  2-Undecylpyrrole (C21574, C15H27N)

[Pathways]
  Prodigiosin biosynthesis (map00333)
  Metabolic pathways (map01100)
  Biosynthesis of secondary metabolites (map01110)

[Modules]
  Undecylprodigiosin biosynthesis, L-proline => undecylprodigiosin (M00838)

[Orthologs]
  prodigiosin/undecylprodigiosin synthetase (pigC, redH, K21787)
